Relations of Homo sapiens FAM234A in Comparative Toxicogenomics Database, through Pathway Commons

FAM234A is affected by Copper [PMID 24690739]; FR900359 [PMID 37730182]; acrylamide [PMID 32763439]; bisphenol A [PMID 29275510, 36232920]; disulfiram [PMID 24690739]; doxorubicin [PMID 29803840]; ivermectin [PMID 32959892]; paracetamol [PMID 22230336, 29067470]; ribonucleotide; silicon dioxide [PMID 25895662].